Pathway figure: MAPK signaling pathway and neurotrophin signaling pathway maps
Paper: mRNA and microRNA expression profiles of radioresistant NCI-H520 non-small cell lung cancer cells. WEI GUO, et al. Mol Med Rep. 2015 Aug;12(2):1857-1867. PMC4464398, F5
Candidate Homo sapiens genes, from OCR of the figure and alias matching: NGF, MPI, SRF, MOS, FLNA, JUN, ATF2, 100187907, MKKS, FAS, DAXX, MAX, TAB2, ECSIT, CD14, CDC25B, NLK, FRS2, BRAF, GRB2, SHE, BDNF, TRB, BAD, RHOH, RAE1

Caption: MAPK signaling pathway and neurotrophin signaling pathway maps. The yellow nodes are associated with downregulated genes and the orange nodes are associated with upregulated or only whole dataset genes. The green nodes indicate no significant change in expression. MAPK, mitogen-activated protein kinase.
